Regulator: MSP1
Species: Saccharomyces cerevisiae S288C
Database: Saccharomyces Genome Database
Regulator gene: YGR028W, protein-degrading AAA family ATPase MSP1

Repressed targets (3):
- FMP32 (YFL046W), Fmp32p
- GOS1 (YHL031C), Gos1p
- PEX15 (YOL044W), Pex15p
